OptFlux repository model iBP722: SUC transport
Organism: an organism that the file does not name
1 reaction and 10 genes.
The model file names no subsystems; reactions are grouped by the subsystem or pathway that their identifiers have in BiGG, VMH, KEGG or MetaCyc, so a group may be only a fragment of its pathway.

1. Sucrose transport in via ABC transport (SUCRabc)
   H2O [cytosol] + ATP [cytosol] + Sucrose [periplasm] → ADP [cytosol] + Sucrose [cytosol] + Orthophosphate [cytosol]
   Genes: ((((((((Asuc_0320 or Asuc_1684) or Asuc_1695) or Asuc_1746) or Asuc_0316) or Asuc_1528) or Asuc_1717) or Asuc_1715) or Asuc_1131) or Asuc_1949